(Glc)2 (GlcA)1 (LRha)1 (*)2
KEGG glycan G12813

Properties
- Composition: (Glc)2 (GlcA)1 (LRha)1 (*)2

Cross-references
- GlyTouCan: G41181BF
- JCGGDB: JCGG-STR025263

References
- Rinaudo M. Role of substituents on the properties of some polysaccharides. Biomacromolecules 5:1155-65 (2004) PMID:15244425
